Automatic matches of the figure's words to Homo sapiens gene names (unchecked): JAK2, STAT3, FOXO1, TF
Automatic matches of the figure's words to Mus musculus gene names (unchecked): Jak2, Stat3, Foxo1, Rip

Caption: Proposed model for the FOXO1/LepRb pathway to induce β cell dysfunction in the T2MD with inflammatory infiltration. Normally, leptin regulates the insulin metabolism of β cells through the JAK/STAT3 pathway. In the obesity state, phosphorylated FOXO1 is reduced by inflammatory factor TNF-α, and dephosphorylated FOXO1 is translocated into the nucleus to regulate transcription of LepRb gene. FOXO1 transcriptionally reduce LepRb via directly binding to the LepRb promoter as a negative regulator, thereby inhibiting the expression of LepRb gene and reducing the leptin signaling pathway, and ultimately induced leptin resistance and β cell dysfunction in T2MD. RIP: receptor-interacting protein.
Paper: TNF-α Antagonizes the Effect of Leptin on Insulin Secretion through FOXO1-Dependent Transcriptional Suppression of LepRb in INS-1 Cells. Yang Zhang, et al. Oxid Med Cell Longev. 2022;2022:9142798. PMC8860543, F8
Pathway figure: TNFA Antagonizes the Effect of Leptin on Insulin Secretion through FOXO1-Dependent Transcriptional Suppression of LepRb in INS-1 Cells
